Data on one enzyme class from the literature (BRENDA) (part 1 of 2)
Natural substrates and products in Saccharomyces cerevisiae: acetyl-CoA + L-glutamate-5-semialdehyde -> CoA + N-acetyl-L-glutamate 5-semialdehyde [Hibi 2009, Iinoya 2009, Pribylova 2006]; acetyl-CoA + DELTA1-pyrroline-5-carboxylate + H2O -> CoA + N-acetyl-glutamate-gamma-semialdehyde [Nishimura 2010]; acetyl-CoA + glutamate-gamma-semialdehyde -> CoA + N-acetyl-glutamate-gamma-semialdehyde [Nishimura 2010]; acetyl-CoA + L-azetidine-2-carboxylic acid -> CoA + N-acetyl-L-azetidine-2-carboxylic acid [Nishimura 2010]; acetyl-CoA + L-DELTA1-pyrroline 5-carboxylate + H2O -> CoA + N-acetyl-glutamate-gamma-semialdehyde [Nasuno 2015]; acetyl-CoA + L-glutamate 5-semialdehyde -> CoA + N-acetyl-L-glutamate 5-semialdehyde [Nasuno 2015]; acetyl-CoA + cis-4-hydroxy-L-proline -> CoA + N-acetyl-cis-4-hydroxy-L-proline [Mai Hoa 2012]
Substrates and products in Saccharomyces cerevisiae: acetyl-CoA + L-azetidine-2-carboxylic acid -> CoA + N-acetyl-L-azetidine-2-carboxylic acid [Hibi 2009, Du 2007, Nishimura 2012, Kotani 2008, Nomura 2004, Nasuno 2013]; acetyl-CoA + azetidine-2-carboxylate -> CoA + N-acetyl-azetidine-2-carboxylate [Wada 2008, Iinoya 2009]; acetyl-CoA + DELTA1-pyrroline-5-carboxylate + H2O -> CoA + N-acetyl-glutamate-gamma-semialdehyde [Nishimura 2012, Tsai 2010, Nomura 2004]; acetyl-CoA + L-azetidine-2-carboxylate -> CoA + N-acetyl-L-azetidine-2-carboxylate [Pribylova 2006, Du 2005, Nasuno 2015, Shichiri 2001, Mai Hoa 2012, Tsai 2010]; acetyl-CoA + 4-hydroxy-L-proline -> CoA + N-acetyl-4-hydroxy-L-proline [Zhang 2004]; acetyl-CoA + azetidine-3-carboxylic acid -> CoA + N-acetylazetidine-3-carboxylic acid (lowest activity) [Zhang 2004]; acetyl-CoA + L-azetidine-2-carboxylic acid -> CoA + N-acetyl-L-azetidine-2-carboxylic acid (highest activity) [Zhang 2004]; acetyl-CoA + L-glutamate-5-semialdehyde -> CoA + N-acetyl-L-glutamate 5-semialdehyde [Nomura 2004]; acetyl-CoA + cis-4-hydroxy-L-proline -> CoA + N-acetyl-cis-4-hydroxy-L-proline [Nasuno 2013]; acetyl-CoA + L-DELTA1-pyrroline-5-carboxylate + H2O -> CoA + N-acetyl-glutamate-gamma-semialdehyde [Nasuno 2013]
Inhibitors (-) in Saccharomyces cerevisiae: L-azetidine-2-carboxylic acid [Nasuno 2013]
Ki in Saccharomyces cerevisiae: 0.3 mM for L-azetidine-2-carboxylic acid (wild type enzyme, at pH 7.5 and 30°C) [Nasuno 2013]
KM in Saccharomyces cerevisiae: 0.0049 mM for acetyl-CoA (mutant enzyme K63R/F65L/L117V, at pH 8.5 and 30°C) [Iinoya 2009]; 0.0076 mM for acetyl-CoA (mutant enzyme L117V, at pH 8.5 and 30°C) [Iinoya 2009]; 0.008 mM for acetyl-CoA (mutant enzyme K63R, at pH 8.5 and 30°C) [Iinoya 2009]; 0.01 mM for acetyl-CoA (mutant enzyme F65L, at pH 8.5 and 30°C) [Iinoya 2009]; 0.011 mM for acetyl-CoA (mutant enzyme LK63R/L117V, at pH 8.5 and 30°C) [Iinoya 2009]; 0.013 mM for acetyl-CoA (wild type enzyme, at pH 8.5 and 30°C) [Iinoya 2009]; 0.013 mM for acetyl-CoA (mutant enzyme F65L/L117V, at pH 8.5 and 30°C) [Iinoya 2009]; 0.019 mM for acetyl-CoA (mutant enzyme K63P, at pH 8.5 and 30°C) [Iinoya 2009]; 0.019 mM for acetyl-CoA (mutant enzyme K63R/F65L, at pH 8.5 and 30°C) [Iinoya 2009]; 0.14 mM for acetyl-CoA (mutant enzyme F65G, at pH 8.5 and 30°C) [Iinoya 2009]; 0.7 mM for azetidine-2-carboxylate (mutant enzyme F65L, at pH 8.5 and 30°C) [Iinoya 2009]; 1.2 mM for azetidine-2-carboxylate (mutant enzyme K63R, at pH 8.5 and 30°C) [Iinoya 2009]; 1.2 mM for azetidine-2-carboxylate (mutant enzyme K63R/F65L/L117V, at pH 8.5 and 30°C) [Iinoya 2009]; 1.4 mM for azetidine-2-carboxylate (mutant enzyme L117V, at pH 8.5 and 30°C) [Iinoya 2009]; 1.6 mM for azetidine-2-carboxylate (wild type enzyme, at pH 8.5 and 30°C) [Iinoya 2009]; 1.6 mM for azetidine-2-carboxylate (mutant enzyme K63P, at pH 8.5 and 30°C) [Iinoya 2009]; 1.7 mM for azetidine-2-carboxylate (mutant enzyme LK63R/L117V, at pH 8.5 and 30°C) [Iinoya 2009]; 1.8 mM for azetidine-2-carboxylate (mutant enzyme F65L/L117V, at pH 8.5 and 30°C) [Iinoya 2009]; 2.2 mM for azetidine-2-carboxylate (mutant enzyme K63R/F65L, at pH 8.5 and 30°C) [Iinoya 2009]; 3.3 mM for azetidine-2-carboxylate (mutant enzyme F65G, at pH 8.5 and 30°C) [Iinoya 2009]; 0.00689 mM for acetyl-CoA (mutant enzyme Y168A, at pH 8.5 and 30°C) [Kotani 2008]; 0.00761 mM for acetyl-CoA (mutant enzyme Y157A, at pH 8.5 and 30°C) [Kotani 2008]; 0.0087 mM for acetyl-CoA (mutant enzyme Y121A, at pH 8.5 and 30°C) [Kotani 2008]; 0.00928 mM for acetyl-CoA (mutant enzyme Y166F, at pH 8.5 and 30°C) [Kotani 2008]; 0.0179 mM for acetyl-CoA (mutant enzyme Y89A, at pH 8.5 and 30°C) [Kotani 2008]; 0.0282 mM for acetyl-CoA (wild type enzyme, at pH 8.5 and 30°C) [Kotani 2008]; 0.0456 mM for acetyl-CoA (mutant enzyme Y75A, at pH 8.5 and 30°C) [Kotani 2008]; 0.569 mM for acetyl-CoA (mutant enzyme R145A, at pH 8.5 and 30°C) [Kotani 2008]; 0.747 mM for acetyl-CoA (mutant enzyme R145W, at pH 8.5 and 30°C) [Kotani 2008]
KM in Saccharomyces cerevisiae: 1.076 mM for acetyl-CoA (mutant enzyme R145G, at pH 8.5 and 30°C) [Kotani 2008]; 1.17 mM for L-azetidine-2-carboxylic acid (mutant enzyme Y168A, at pH 8.5 and 30°C) [Kotani 2008]; 1.5-2 mM for L-azetidine-2-carboxylic acid (wild type enzyme, at pH 8.5 and 30°C) [Kotani 2008]; 2.91 mM for L-azetidine-2-carboxylic acid (mutant enzyme Y89A, at pH 8.5 and 30°C) [Kotani 2008]; 3.144 mM for acetyl-CoA (mutant enzyme R145E, at pH 8.5 and 30°C) [Kotani 2008]; 3.387 mM for acetyl-CoA (mutant enzyme R145D, at pH 8.5 and 30°C) [Kotani 2008]; 3.49 mM for L-azetidine-2-carboxylic acid (mutant enzyme Y157A, at pH 8.5 and 30°C) [Kotani 2008]; 4.03 mM for L-azetidine-2-carboxylic acid (mutant enzyme Y166F, at pH 8.5 and 30°C) [Kotani 2008]; 12.7 mM for L-azetidine-2-carboxylic acid (mutant enzyme Y121A, at pH 8.5 and 30°C) [Kotani 2008]; 60.9 mM for L-azetidine-2-carboxylic acid (mutant enzyme R145A, at pH 8.5 and 30°C) [Kotani 2008]; 64.4 mM for L-azetidine-2-carboxylic acid (mutant enzyme R145G, at pH 8.5 and 30°C) [Kotani 2008]; 78.4 mM for L-azetidine-2-carboxylic acid (mutant enzyme R145W, at pH 8.5 and 30°C) [Kotani 2008]; 92.7 mM for L-azetidine-2-carboxylic acid (mutant enzyme Y75A, at pH 8.5 and 30°C) [Kotani 2008]; 116 mM for L-azetidine-2-carboxylic acid (mutant enzyme R145E, at pH 8.5 and 30°C) [Kotani 2008]; 192 mM for L-azetidine-2-carboxylic acid (mutant enzyme R145D, at pH 8.5 and 30°C) [Kotani 2008]; 0.38 mM for cis-4-hydroxy-L-proline (at pH 8.5 and 30°C) [Mai Hoa 2012]; 1.62 mM for L-azetidine-2-carboxylate (at pH 8.5 and 30°C) [Mai Hoa 2012]; 0.9 mM for L-azetidine-2-carboxylic acid (at pH 8.5 and 30°C) [Nomura 2004]; 7.01 mM for DELTA1-Pyrroline-5-carboxylate (at pH 7.5 and 30°C) [Nomura 2004]; 0.0043 mM for acetyl-CoA (wild type enzyme, at pH 7.5 and 30°C) [Nasuno 2013]; 0.0073 mM for acetyl-CoA (mutant enzyme N178A, at pH 7.5 and 30°C) [Nasuno 2013]; 0.022 mM for acetyl-CoA (mutant enzyme N135A, at pH 7.5 and 30°C) [Nasuno 2013]; 20.9 mM for L-azetidine-2-carboxylic acid (wild type enzyme, at pH 7.5 and 30°C) [Nasuno 2013]; 135.8 mM for L-azetidine-2-carboxylic acid (mutant enzyme N178A, at pH 7.5 and 30°C) [Nasuno 2013]; 407 mM for L-azetidine-2-carboxylic acid (mutant enzyme N135A, at pH 7.5 and 30°C) [Nasuno 2013]
kcat in Saccharomyces cerevisiae: 3-6 s-1 for azetidine-2-carboxylate (wild type enzyme, at pH 8.5 and 30°C) [Iinoya 2009]; 9.1 s-1 for acetyl-CoA (mutant enzyme K63R/F65L/L117V, at pH 8.5 and 30°C) [Iinoya 2009]; 11 s-1 for azetidine-2-carboxylate (mutant enzyme K63R/F65L/L117V, at pH 8.5 and 30°C) [Iinoya 2009]; 15 s-1 for acetyl-CoA (mutant enzyme K63P, at pH 8.5 and 30°C) [Iinoya 2009]; 16 s-1 for azetidine-2-carboxylate (mutant enzyme F65G, at pH 8.5 and 30°C) [Iinoya 2009]; 17 s-1 for acetyl-CoA (mutant enzyme F65G, at pH 8.5 and 30°C) [Iinoya 2009]; 19 s-1 for azetidine-2-carboxylate (mutant enzyme K63P, at pH 8.5 and 30°C) [Iinoya 2009]; 27 s-1 for acetyl-CoA (mutant enzyme K63R, at pH 8.5 and 30°C) [Iinoya 2009]; 31 s-1 for acetyl-CoA (wild type enzyme, at pH 8.5 and 30°C) [Iinoya 2009]; 31 s-1 for acetyl-CoA (mutant enzyme F65L, at pH 8.5 and 30°C) [Iinoya 2009]; 31 s-1 for azetidine-2-carboxylate (mutant enzyme F65L, at pH 8.5 and 30°C) [Iinoya 2009]; 31 s-1 for acetyl-CoA (mutant enzyme F65L/L117V, at pH 8.5 and 30°C) [Iinoya 2009]; 31 s-1 for azetidine-2-carboxylate (mutant enzyme K63R, at pH 8.5 and 30°C) [Iinoya 2009]; 38 s-1 for azetidine-2-carboxylate (mutant enzyme F65L/L117V, at pH 8.5 and 30°C) [Iinoya 2009]; 38 s-1 for acetyl-CoA (mutant enzyme L117V, at pH 8.5 and 30°C) [Iinoya 2009]; 38 s-1 for acetyl-CoA (mutant enzyme LK63R/L117V, at pH 8.5 and 30°C) [Iinoya 2009]; 42 s-1 for acetyl-CoA (mutant enzyme K63R/F65L, at pH 8.5 and 30°C) [Iinoya 2009]; 46 s-1 for azetidine-2-carboxylate (mutant enzyme LK63R/L117V, at pH 8.5 and 30°C) [Iinoya 2009]; 48 s-1 for azetidine-2-carboxylate (mutant enzyme L117V, at pH 8.5 and 30°C) [Iinoya 2009]; 51 s-1 for azetidine-2-carboxylate (mutant enzyme K63R/F65L, at pH 8.5 and 30°C) [Iinoya 2009]; 4.31 s-1 for L-azetidine-2-carboxylic acid (mutant enzyme Y157A, at pH 8.5 and 30°C) [Kotani 2008]; 7.09 s-1 for L-azetidine-2-carboxylic acid (mutant enzyme R145D, at pH 8.5 and 30°C) [Kotani 2008]; 12.8 s-1 for L-azetidine-2-carboxylic acid (mutant enzyme Y121A, at pH 8.5 and 30°C) [Kotani 2008]; 13.7 s-1 for L-azetidine-2-carboxylic acid (mutant enzyme Y166F, at pH 8.5 and 30°C) [Kotani 2008]; 19.3 s-1 for L-azetidine-2-carboxylic acid (mutant enzyme Y168A, at pH 8.5 and 30°C) [Kotani 2008]; 24.8 s-1 for L-azetidine-2-carboxylic acid (mutant enzyme Y89A, at pH 8.5 and 30°C) [Kotani 2008]; 33.5 s-1 for L-azetidine-2-carboxylic acid (wild type enzyme, at pH 8.5 and 30°C) [Kotani 2008]; 63.1 s-1 for L-azetidine-2-carboxylic acid (mutant enzyme R145E, at pH 8.5 and 30°C) [Kotani 2008]
kcat in Saccharomyces cerevisiae: 73.6 s-1 for L-azetidine-2-carboxylic acid (mutant enzyme Y75A, at pH 8.5 and 30°C) [Kotani 2008]; 225 s-1 for L-azetidine-2-carboxylic acid (mutant enzyme R145W, at pH 8.5 and 30°C) [Kotani 2008]; 304 s-1 for L-azetidine-2-carboxylic acid (mutant enzyme R145G, at pH 8.5 and 30°C) [Kotani 2008]; 609 s-1 for L-azetidine-2-carboxylic acid (mutant enzyme R145A, at pH 8.5 and 30°C) [Kotani 2008]; 5.19 s-1 for cis-4-hydroxy-L-proline (at pH 8.5 and 30°C) [Mai Hoa 2012]; 13.57 s-1 for L-azetidine-2-carboxylate (at pH 8.5 and 30°C) [Mai Hoa 2012]; 17.9 s-1 for L-azetidine-2-carboxylic acid (at pH 8.5 and 30°C) [Nomura 2004]; 121 s-1 for DELTA1-Pyrroline-5-carboxylate (at pH 7.5 and 30°C) [Nomura 2004]; 7.2 s-1 for L-azetidine-2-carboxylic acid (mutant enzyme N178A, at pH 7.5 and 30°C) [Nasuno 2013]; 38.6 s-1 for L-azetidine-2-carboxylic acid (mutant enzyme N135A, at pH 7.5 and 30°C) [Nasuno 2013]; 287.2 s-1 for L-azetidine-2-carboxylic acid (wild type enzyme, at pH 7.5 and 30°C) [Nasuno 2013]
kcat/KM in Saccharomyces cerevisiae: 0.00012 mM-1 s-1 for acetyl-CoA (mutant enzyme F65G, at pH 8.5 and 30°C) [Iinoya 2009]; 0.0008 mM-1 s-1 for acetyl-CoA (mutant enzyme K63P, at pH 8.5 and 30°C) [Iinoya 2009]; 0.0022 mM-1 s-1 for acetyl-CoA (mutant enzyme K63R/F65L, at pH 8.5 and 30°C) [Iinoya 2009]; 0.0023 mM-1 s-1 for acetyl-CoA (mutant enzyme F65L/L117V, at pH 8.5 and 30°C) [Iinoya 2009]; 0.0023 mM-1 s-1 for acetyl-CoA (mutant enzyme K63R/F65L/L117V, at pH 8.5 and 30°C) [Iinoya 2009]; 0.0025 mM-1 s-1 for acetyl-CoA (wild type enzyme, at pH 8.5 and 30°C) [Iinoya 2009]; 0.0029 mM-1 s-1 for acetyl-CoA (mutant enzyme F65L, at pH 8.5 and 30°C) [Iinoya 2009]; 0.0033 mM-1 s-1 for acetyl-CoA (mutant enzyme K63R, at pH 8.5 and 30°C) [Iinoya 2009]; 0.0037 mM-1 s-1 for acetyl-CoA (mutant enzyme LK63R/L117V, at pH 8.5 and 30°C) [Iinoya 2009]; 0.005 mM-1 s-1 for acetyl-CoA (mutant enzyme L117V, at pH 8.5 and 30°C) [Iinoya 2009]; 4.7 mM-1 s-1 for azetidine-2-carboxylate (mutant enzyme F65G, at pH 8.5 and 30°C) [Iinoya 2009]; 9.5 mM-1 s-1 for azetidine-2-carboxylate (mutant enzyme K63R/F65L/L117V, at pH 8.5 and 30°C) [Iinoya 2009]; 12 mM-1 s-1 for azetidine-2-carboxylate (mutant enzyme K63P, at pH 8.5 and 30°C) [Iinoya 2009]; 21 mM-1 s-1 for azetidine-2-carboxylate (mutant enzyme F65L/L117V, at pH 8.5 and 30°C) [Iinoya 2009]; 22 mM-1 s-1 for azetidine-2-carboxylate (wild type enzyme, at pH 8.5 and 30°C) [Iinoya 2009]; 23 mM-1 s-1 for azetidine-2-carboxylate (mutant enzyme K63R/F65L, at pH 8.5 and 30°C) [Iinoya 2009]; 25 mM-1 s-1 for azetidine-2-carboxylate (mutant enzyme K63R, at pH 8.5 and 30°C) [Iinoya 2009]; 27 mM-1 s-1 for azetidine-2-carboxylate (mutant enzyme LK63R/L117V, at pH 8.5 and 30°C) [Iinoya 2009]; 33 mM-1 s-1 for azetidine-2-carboxylate (mutant enzyme L117V, at pH 8.5 and 30°C) [Iinoya 2009]; 46 mM-1 s-1 for azetidine-2-carboxylate (mutant enzyme F65L, at pH 8.5 and 30°C) [Iinoya 2009]; 0.0369 mM-1 s-1 for L-azetidine-2-carboxylic acid (mutant enzyme R145D, at pH 8.5 and 30°C) [Kotani 2008]; 0.548 mM-1 s-1 for L-azetidine-2-carboxylic acid (mutant enzyme R145E, at pH 8.5 and 30°C) [Kotani 2008]; 0.794 mM-1 s-1 for L-azetidine-2-carboxylic acid (mutant enzyme Y75A, at pH 8.5 and 30°C) [Kotani 2008]; 1 mM-1 s-1 for L-azetidine-2-carboxylic acid (mutant enzyme Y121A, at pH 8.5 and 30°C) [Kotani 2008]; 1.24 mM-1 s-1 for L-azetidine-2-carboxylic acid (mutant enzyme Y157A, at pH 8.5 and 30°C) [Kotani 2008]; 2.12 mM-1 s-1 for acetyl-CoA (mutant enzyme R145D, at pH 8.5 and 30°C) [Kotani 2008]
kcat/KM in Saccharomyces cerevisiae: 2.88 mM-1 s-1 for L-azetidine-2-carboxylic acid (mutant enzyme R145W, at pH 8.5 and 30°C) [Kotani 2008]; 3.41 mM-1 s-1 for L-azetidine-2-carboxylic acid (mutant enzyme Y166F, at pH 8.5 and 30°C) [Kotani 2008]; 4.72 mM-1 s-1 for L-azetidine-2-carboxylic acid (mutant enzyme R145G, at pH 8.5 and 30°C) [Kotani 2008]; 8.51 mM-1 s-1 for L-azetidine-2-carboxylic acid (mutant enzyme Y89A, at pH 8.5 and 30°C) [Kotani 2008]; 10 mM-1 s-1 for L-azetidine-2-carboxylic acid (mutant enzyme R145A, at pH 8.5 and 30°C) [Kotani 2008]; 16.5 mM-1 s-1 for L-azetidine-2-carboxylic acid (mutant enzyme Y168A, at pH 8.5 and 30°C) [Kotani 2008]; 20.1 mM-1 s-1 for acetyl-CoA (mutant enzyme R145E, at pH 8.5 and 30°C) [Kotani 2008]; 22.4 mM-1 s-1 for L-azetidine-2-carboxylic acid (wild type enzyme, at pH 8.5 and 30°C) [Kotani 2008]; 283 mM-1 s-1 for acetyl-CoA (mutant enzyme R145G, at pH 8.5 and 30°C) [Kotani 2008]; 302 mM-1 s-1 for acetyl-CoA (mutant enzyme R145W, at pH 8.5 and 30°C) [Kotani 2008]; 569 mM-1 s-1 for acetyl-CoA (mutant enzyme Y157A, at pH 8.5 and 30°C) [Kotani 2008]; 1071 mM-1 s-1 for acetyl-CoA (mutant enzyme R145A, at pH 8.5 and 30°C) [Kotani 2008]; 1190 mM-1 s-1 for acetyl-CoA (wild type enzyme, at pH 8.5 and 30°C) [Kotani 2008]; 1392 mM-1 s-1 for acetyl-CoA (mutant enzyme Y89A, at pH 8.5 and 30°C) [Kotani 2008]; 1470 mM-1 s-1 for acetyl-CoA (mutant enzyme Y121A, at pH 8.5 and 30°C) [Kotani 2008]; 1481 mM-1 s-1 for acetyl-CoA (mutant enzyme Y166F, at pH 8.5 and 30°C) [Kotani 2008]; 1615 mM-1 s-1 for acetyl-CoA (mutant enzyme Y75A, at pH 8.5 and 30°C) [Kotani 2008]; 2814 mM-1 s-1 for acetyl-CoA (mutant enzyme Y168A, at pH 8.5 and 30°C) [Kotani 2008]; 8.38 mM-1 s-1 for L-azetidine-2-carboxylate (at pH 8.5 and 30°C) [Mai Hoa 2012]; 13.66 mM-1 s-1 for cis-4-hydroxy-L-proline (at pH 8.5 and 30°C) [Mai Hoa 2012]; 17.2 mM-1 s-1 for DELTA1-Pyrroline-5-carboxylate (at pH 7.5 and 30°C) [Nomura 2004]; 19.8 mM-1 s-1 for L-azetidine-2-carboxylic acid (at pH 8.5 and 30°C) [Nomura 2004]
Function in Saccharomyces cerevisiae: malfunction (a null mutant of the MPR1 and MPR2 genes shows hypersensitivity to ethanol stress) [Du 2007]; physiological function (the enzyme protects yeast cells from H2O2, heat shock, and ethanol stress by reducing intracellular reactive oxygen species levels. The enzyme is required for resistance to l-azetidine-2-carboxylic acid) [Du 2007]; metabolism (Mpr1 is an antioxidant enzyme that acetylates toxic DELTA1-pyrroline-5-carboxylate involved in reactive oxygen species generation) [Nishimura 2012]; metabolism (the enzyme converts DELTA1-pyrroline-5-carboxylate/glutamate-gamma-semialdehyde into N-acetyl-glutamate-gamma-semialdehyde for arginine synthesis in the mitochondria, indicating that the enzyme mediates the proline and arginine metabolic pathways. Enzyme-dependent arginine synthesis confers stress tolerance) [Nishimura 2010]; metabolism (the enzyme confers resistance to the proline analogue azetidine-2-carboxylate) [Kotani 2008]; physiological function (the enzyme protects yeast cells from freezing stress by reducing the intracellular levels of reactive oxygen species) [Du 2005]; physiological function (the enzyme protects yeast cells from DELTA1-pyrroline-5-carboxylate-induced oxidative stress by reducing reactive oxygen species) [Nomura 2004]
Localisation in Saccharomyces cerevisiae: mitochondrion [Nishimura 2010]; cytoplasm [Shichiri 2001]
Variants in Saccharomyces cerevisiae: F65G (the mutant shows reduced catalytic efficiency compared to the wild type enzyme) [Iinoya 2009]; F65L (the mutant shows higher catalytic efficiency compared to the wild type enzyme) [Iinoya 2009]; F65L/L117V (the mutant shows reduced catalytic efficiency compared to the wild type enzyme) [Iinoya 2009]; F65L/L117V (the mutant shows higher azetidine-2-carboxylate resistance compared to the wild type) [Iinoya 2009]; K63P (the mutant shows reduced catalytic efficiency compared to the wild type enzyme) [Iinoya 2009]; K63R (the mutant shows higher azetidine-2-carboxylate resistance compared to the wild type) [Iinoya 2009]; K63R/F65L (the mutant shows higher catalytic efficiency compared to the wild type enzyme) [Iinoya 2009]; K63R/F65L/L117V (the mutant shows reduced catalytic efficiency compared to the wild type enzyme) [Iinoya 2009]; L117V (the mutant shows higher catalytic efficiency compared to the wild type enzyme) [Iinoya 2009]; LK63R/L117V (the mutant shows higher catalytic efficiency compared to the wild type enzyme) [Iinoya 2009]; R145A (the mutation causes a large reduction in the affinity for l-azetidine-2-carboxylic acid and acetyl-CoA) [Kotani 2008]; R145D (the mutation causes a large reduction in the affinity for l-azetidine-2-carboxylic acid and acetyl-CoA) [Kotani 2008]; R145E (the mutation causes a large reduction in the affinity for l-azetidine-2-carboxylic acid and acetyl-CoA) [Kotani 2008]; R145G (the mutation causes a large reduction in the affinity for l-azetidine-2-carboxylic acid and acetyl-CoA) [Kotani 2008]; R145W (the mutation causes a large reduction in the affinity for l-azetidine-2-carboxylic acid and acetyl-CoA) [Kotani 2008]; Y121A (the mutation causes a large reduction in the affinity for l-azetidine-2-carboxylic acid and increases affinity for acetyl-CoA) [Kotani 2008]; Y157A (the mutation causes a large reduction in the affinity for l-azetidine-2-carboxylic acid and increases affinity for acetyl-CoA) [Kotani 2008]; Y166A (inactive) [Kotani 2008]; Y166F (the mutation causes a large reduction in the affinity for l-azetidine-2-carboxylic acid and increases affinity for acetyl-CoA) [Kotani 2008]; Y166F (the mutation leads to a remarkable decrease of the kcat/Km value for l-azetidine-2-carboxylic acid compared to the wild type enzyme) [Kotani 2008]; Y168A (the mutation causes a large reduction in the affinity for l-azetidine-2-carboxylic acid and increases affinity for acetyl-CoA) [Kotani 2008]
Variants in Saccharomyces cerevisiae: Y75A (the mutation causes a large reduction in the affinity for l-azetidine-2-carboxylic acid and acetyl-CoA) [Kotani 2008]; Y89A (the mutation causes a large reduction in the affinity for l-azetidine-2-carboxylic acid and increases affinity for acetyl-CoA) [Kotani 2008]; Y989A (the mutation results in a 2.6fold reduction in the kcat/Km ratio for l-azetidine-2-carboxylic acid compared to the wild type enzyme) [Kotani 2008]; F65L (the mutant exhibits slightly lower activity compared to the wild type enzyme) [Nasuno 2015]; F65L/N203K (the mutant shows lower activity compared to the wild type enzyme) [Nasuno 2015]; F65L/N203R (the mutant shows lower activity compared to the wild type enzyme) [Nasuno 2015]; N203 E (the mutant shows about wild type activity) [Nasuno 2015]; N203D (the mutant shows about wild type activity) [Nasuno 2015]; N203K (the mutant exhibits higher activity and 2.4fold longer activity half-live at 50°C than the wild type enzyme) [Nasuno 2015]; N203R (the mutant with about wild type activity exhibits 2.2fold longer activity half-live at 50°C than the wild type enzyme) [Nasuno 2015]; N135A (the mutation causes a remarkable increase in the apparent Km value for acetyl-CoA) [Nasuno 2013]; N135D (inactive) [Nasuno 2013]; N178A (the mutation causes a large reduction in the apparent kcat value for acetyl-CoA) [Nasuno 2013]; N178D (inactive) [Nasuno 2013]
Subunits in Saccharomyces cerevisiae: x * 27900, SDS-PAGE [Kotani 2008]; x * 26000, SDS-PAGE [Shichiri 2001]
Thermal stability in Saccharomyces cerevisiae: 50 °C (the enzyme has a half-life of 8.2 min at 50°C) [Iinoya 2009]; 50 °C (the enzyme retains 90% activity after 5 min at 50°C) [Kotani 2008]; 50 °C (the wild type enzyme has a half-life of 11.4 min at 50°C) [Nasuno 2015]
Crystal structure in Saccharomyces cerevisiae: sitting drop vapor diffusion method, using 25% (w/v) PEG 400 [Hibi 2009]; in complex with the substrate cis-4-hydroxy-L-proline, sitting drop vapor diffusion method, using 100 mM Bistris-HCl (pH 5.5), 240 mM MgCl2, and 20.5% (w/v) PEG 3350 [Nasuno 2013]
Cloning in Saccharomyces cerevisiae: expressed in Escherichia coli strain SG13009 [Hibi 2009]; expressed in Saccharomyces cerevisiae strains S288C and CKY8 [Iinoya 2009]; expressed in Saccharomyces cerevisiae strain CKY263 [Kotani 2008]; expressed in Zygosaccharomyces rouxii strains ATCC 2623 and ATCC 42981 [Pribylova 2006]; expressed in Saccharomyces cerevisiae strain CKY8 [Du 2005]; expressed in Escherichia coli BL21(DE3) cells [Nasuno 2015]; expressed in Escherichia coli JM109 cells [Shichiri 2001, Mai Hoa 2012, Nomura 2004]; expressed in Nicotiana tabacum cultivar Xanthi [Tsai 2010, Zhang 2004]; expressed in Escherichia coli BL21(DE3) or B834(DE3) cells [Nasuno 2013]
Purification in Saccharomyces cerevisiae: His-Trap column chromatography and DEAE Toyopearl 650M column chromatography [Hibi 2009]; Ni-NTA column chromatography [Iinoya 2009]; Ni-Sepharose 6 column chromatography [Nasuno 2015, Nasuno 2013]; Ni-NTA His Bind resin column chromatography [Mai Hoa 2012]
Natural substrates and products in Saccharomyces cerevisiae Sigma1278b: acetyl-CoA + L-glutamate-5-semialdehyde -> CoA + N-acetyl-L-glutamate 5-semialdehyde [Iinoya 2009, Pribylova 2006]; acetyl-CoA + DELTA1-pyrroline-5-carboxylate + H2O -> CoA + N-acetyl-glutamate-gamma-semialdehyde [Nishimura 2010]; acetyl-CoA + glutamate-gamma-semialdehyde -> CoA + N-acetyl-glutamate-gamma-semialdehyde [Nishimura 2010]; acetyl-CoA + L-azetidine-2-carboxylic acid -> CoA + N-acetyl-L-azetidine-2-carboxylic acid [Nishimura 2010]; acetyl-CoA + cis-4-hydroxy-L-proline -> CoA + N-acetyl-cis-4-hydroxy-L-proline [Mai Hoa 2012]
Substrates and products in Saccharomyces cerevisiae Sigma1278b: acetyl-CoA + L-azetidine-2-carboxylic acid -> CoA + N-acetyl-L-azetidine-2-carboxylic acid [Du 2007, Kotani 2008, Nomura 2004, Nasuno 2013]; acetyl-CoA + azetidine-2-carboxylate -> CoA + N-acetyl-azetidine-2-carboxylate [Wada 2008, Iinoya 2009]; acetyl-CoA + L-azetidine-2-carboxylate -> CoA + N-acetyl-L-azetidine-2-carboxylate [Pribylova 2006, Du 2005, Shichiri 2001, Mai Hoa 2012]; acetyl-CoA + 4-hydroxy-L-proline -> CoA + N-acetyl-4-hydroxy-L-proline [Zhang 2004]; acetyl-CoA + azetidine-3-carboxylic acid -> CoA + N-acetylazetidine-3-carboxylic acid (lowest activity) [Zhang 2004]; acetyl-CoA + L-azetidine-2-carboxylic acid -> CoA + N-acetyl-L-azetidine-2-carboxylic acid (highest activity) [Zhang 2004]; acetyl-CoA + DELTA1-pyrroline-5-carboxylate + H2O -> CoA + N-acetyl-glutamate-gamma-semialdehyde [Nomura 2004]; acetyl-CoA + L-glutamate-5-semialdehyde -> CoA + N-acetyl-L-glutamate 5-semialdehyde [Nomura 2004]; acetyl-CoA + cis-4-hydroxy-L-proline -> CoA + N-acetyl-cis-4-hydroxy-L-proline [Nasuno 2013]; acetyl-CoA + L-DELTA1-pyrroline-5-carboxylate + H2O -> CoA + N-acetyl-glutamate-gamma-semialdehyde [Nasuno 2013]
Substrates and products in Schizosaccharomyces pombe: acetyl-CoA + L-azetidine-2-carboxylate -> CoA + N-acetyl-L-azetidine-2-carboxylate [Nomura 2003]
Substrates and products in Candida maltosa / Candida parapsilosis / Cystobasidium minutum / Kloeckera africana / Kluyveromyces lactis / Komagataella pastoris / Lachancea thermotolerans / Meyerozyma guilliermondii / Ogataea methanolica / Ogataea pini / Pichia kudriavzevii / Sporidiobolus salmonicolor / Wickerhamia fluorescens / Wickerhamomyces anomalus / [Candida] saitoana: acetyl-CoA + azetidine-2-carboxylate -> CoA + N-acetyl-azetidine-2-carboxylate [Wada 2008]
Substrates and products in Saccharomyces cerevisiae Sigma 1278b: acetyl-CoA + DELTA1-pyrroline-5-carboxylate + H2O -> CoA + N-acetyl-glutamate-gamma-semialdehyde [Nishimura 2012, Tsai 2010]; acetyl-CoA + L-azetidine-2-carboxylic acid -> CoA + N-acetyl-L-azetidine-2-carboxylic acid [Nishimura 2012]; acetyl-CoA + L-azetidine-2-carboxylate -> CoA + N-acetyl-L-azetidine-2-carboxylate [Tsai 2010]

Enzyme: EC 2.3.1.271: L-glutamate-5-semialdehyde N-acetyltransferase.
Protein in Saccharomyces cerevisiae: studied in [Hibi 2009, Du 2007, Tsai 2010, Nasuno 2013]; MPR1 (E9P8D2) [Wada 2008, Iinoya 2009, Nishimura 2012, Nishimura 2010, Kotani 2008, Pribylova 2006, Du 2005, Nasuno 2015, Shichiri 2001, Mai Hoa 2012, Zhang 2004, Nomura 2004]
Names used in Saccharomyces cerevisiae: MPR1 [Hibi 2009, Du 2007, Wada 2008, Iinoya 2009, Nishimura 2012, Nishimura 2010, Kotani 2008, Pribylova 2006, Du 2005, Nasuno 2015, Shichiri 2001, Mai Hoa 2012, Tsai 2010, Zhang 2004, Nomura 2004, Nasuno 2013]; AZC acetyltransferase [Wada 2008, Shichiri 2001]; L-azetidine-2-carboxylate N-acetyltransferase [Wada 2008]; AZC-detoxifying enzyme [Pribylova 2006]; Mpr1p [Shichiri 2001]
Protein in Saccharomyces cerevisiae Sigma1278b: studied in [Du 2007, Nasuno 2013]; MPR1 (E9P8D2) [Wada 2008, Iinoya 2009, Nishimura 2010, Kotani 2008, Pribylova 2006, Du 2005, Shichiri 2001, Mai Hoa 2012, Zhang 2004, Nomura 2004]
Protein in Schizosaccharomyces pombe: studied in [Nomura 2003]
Names used in Schizosaccharomyces pombe: AZC acetyltransferase [Nomura 2003]; MPR1 [Nomura 2003]; Mpr1p [Nomura 2003]; ppr1(+) [Nomura 2003]; Ppr1p [Nomura 2003]
Protein in Candida maltosa / Candida parapsilosis / Cystobasidium minutum / Kloeckera africana / Kluyveromyces lactis / Komagataella pastoris / Lachancea thermotolerans / Meyerozyma guilliermondii / Ogataea methanolica / Ogataea pini / Pichia kudriavzevii / Sporidiobolus salmonicolor / Wickerhamia fluorescens / Wickerhamomyces anomalus / [Candida] saitoana: studied in [Wada 2008]
Names used in Candida maltosa / Candida parapsilosis / Cystobasidium minutum / Kloeckera africana / Kluyveromyces lactis / Komagataella pastoris / Lachancea thermotolerans / Meyerozyma guilliermondii / Ogataea methanolica / Ogataea pini / Pichia kudriavzevii / Sporidiobolus salmonicolor / Wickerhamia fluorescens / Wickerhamomyces anomalus / [Candida] saitoana: AZC acetyltransferase [Wada 2008]; L-azetidine-2-carboxylate N-acetyltransferase [Wada 2008]; MPR1 [Wada 2008]
Protein in Saccharomyces cerevisiae Sigma 1278b: MPR1 (E9P8D2) [Nishimura 2012]; studied in [Tsai 2010]

References:
[Hibi 2009] Hibi, T.; Yamamoto, H.; Nakamura, G.; Takagi, H. Crystallization and preliminary crystallographic analysis of N-acetyltransferase Mpr1 from Saccharomyces cerevisiae (2009), Acta Crystallogr. Sect. F, 65, 169-172 .
[Du 2007] Du, X.; Takagi, H. N-acetyltransferase Mpr1 confers ethanol tolerance on Saccharomyces cerevisiae by reducing reactive oxygen species (2007), Appl. Microbiol. Biotechnol., 75, 1343-1351 .
[Wada 2008] Wada, M.; Okabe, K.; Kataoka, M.; Shimizu, S.; Yokota, A.; Takagi, H. Distribution of L-azetidine-2-carboxylate N-acetyltransferase in yeast (2008), Biosci. Biotechnol. Biochem., 72, 582-586 .
[Iinoya 2009] Iinoya, K.; Kotani, T.; Sasano, Y.; Takagi, H. Engineering of the yeast antioxidant enzyme Mpr1 for enhanced activity and stability (2009), Biotechnol. Bioeng., 103, 341-352 .
[Nishimura 2012] Nishimura, A.; Nasuno, R.; Takagi, H. The proline metabolism intermediate DELTA1-pyrroline-5-carboxylate directly inhibits the mitochondrial respiration in budding yeast (2012), FEBS Lett., 586, 2411-2416 .
[Nishimura 2010] Nishimura, A.; Kotani, T.; Sasano, Y.; Takagi, H. An antioxidative mechanism mediated by the yeast N-acetyltransferase Mpr1 Oxidative stress-induced arginine synthesis and its physiological role (2010), FEMS Yeast Res., 10, 687-698 .
[Kotani 2008] Kotani, T.; Takagi, H. Identification of amino acid residues essential for the yeast N-acetyltransferase Mpr1 activity by site-directed mutagenesis (2008), FEMS Yeast Res., 8, 607-614 .
[Pribylova 2006] Pribylova, L.; Sychrova, H. Expression of the Saccharomyces cerevisiae MPR1 gene encoding N-acetyltransferase in Zygosaccharomyces rouxii confers resistance to L-azetidine-2-carboxylate (2006), Folia Microbiol. (Praha), 51, 203-207 .
[Nomura 2003] Nomura, M.; Nakamori, S.; Takagi, H. Characterization of novel acetyltransferases found in budding and fission yeasts that detoxify a proline analogue, azetidine-2-carboxylic acid (2003), J. Biochem., 133, 67-74 .
[Du 2005] Du, X.; Takagi, H. N-acetyltransferase Mpr1 confers freeze tolerance on Saccharomyces cerevisiae by reducing reactive oxygen species (2005), J. Biochem., 138, 391-397 .
[Nasuno 2015] Nasuno, R.; Hirase, S.; Norifune, S.; Watanabe, D.; Takagi, H. Structure-based molecular design for thermostabilization of N-acetyltransferase Mpr1 involved in a novel pathway of L-arginine synthesis in yeast (2015), J. Biochem., 159, 271-277 .
[Shichiri 2001] Shichiri, M.; Hoshikawa, C.; Nakamori, S.; Takagi, H. A novel acetyltransferase found in Saccharomyces cerevisiae Sigma1278b that detoxifies a proline analogue, azetidine-2-carboxylic acid (2001), J. Biol. Chem., 276, 41998-42002 .
[Mai Hoa 2012] Mai Hoa, B.; Hibi, T.; Nasuno, R.; Matsuo, G.; Sasano, Y.; Takagi, H. Production of N-acetyl cis-4-hydroxy-l-proline by the yeast N-acetyltransferase Mpr1 (2012), J. Biosci. Bioeng., 114, 160-165 .
[Tsai 2010] Tsai, F.; Zhang, X.; Ulanov, A.; Widholm, J. The application of the yeast N-acetyltransferase MPR1 gene and the proline analogue L-azetidine-2-carboxylic acid as a selectable marker system for plant transformation (2010), J. Exp. Bot., 61, 2561-2573 .
[Zhang 2004] Zhang, X.; Takagi, H.; Widholm, J. Expression of a novel yeast gene that detoxifies the proline analog azetidine-2-carboxylate confers resistance during tobacco seed germination, callus and shoot formation (2004), Plant Cell Rep., 22, 615-622 .
[Nomura 2004] Nomura, M.; Takagi, H. Role of the yeast, acetyltransferase Mpr1 in oxidative stress Regulation of oxygen reactive species caused by a toxic proline catabolism intermediate (2004), Proc. Natl. Acad. Sci. USA, 101, 12616-12621 .
[Nasuno 2013] Nasuno, R.; Hirano, Y.; Itoh, T.; Hakoshima, T.; Hibi, T.; Takagi, H. Structural and functional analysis of the yeast n-Acetyltransferase mpr1 involved in oxidative stress tolerance via proline metabolism (2013), Proc. Natl. Acad. Sci. USA, 110, 11821-11826 .